Organism: Bacillus caldolyticus

Member: 1,4-alpha-glucan branching enzyme GlgB, gene glgB, UniProt P30537, EC 2.4.1.18
  Transfers a segment of a (1->4)-alpha-D-glucan chain to a primary hydroxy group in a similar glucan chain.
Member: Glucose-1-phosphate adenylyltransferase, gene glgC, UniProt P30522, EC 2.7.7.27
  alpha-D-glucose 1-phosphate + ATP + H(+) = ADP-alpha-D-glucose + diphosphate [RHEA:12120]
  Function: Catalyzes the synthesis of ADP-glucose, a sugar donor used in elongation reactions on alpha-glucans.

Pathway: glycogen biosynthesis (glycan biosynthesis) in Bacillus caldolyticus.
